# amylovoran biosynthesis protein AmsF
KEGG ortholog K16709
Symbol: amsF

Functional classification
- KEGG Orthology (KO) > Not Included in Pathway or Brite > Unclassified: metabolism > Glycan metabolism

References
- Bugert P and Geider K. Molecular analysis of the ams operon required for exopolysaccharide synthesis of Erwinia amylovora. Mol Microbiol 15:917-33 (1995) PMID:7596293
- Yang F et al. Small-molecule inhibitors suppress the expression of both type III secretion and amylovoran biosynthesis genes in Erwinia amylovora. Mol Plant Pathol 15:44-57 (2014) PMID:23915008
